# styrene monooxygenase reductase component
KEGG ortholog K14482
Symbol: styB
EC: 1.5.1.-

## Reactions catalysed
Styrene + FADH2 + Oxygen <=> (S)-2-Phenyloxirane + FAD + H2O (R05488)

## Pathways
Styrene degradation (map00643)
Metabolic pathways (map01100)
Microbial metabolism in diverse environments (map01120)

## Cross-references
GO: 0018650

## References
Beltrametti F et al. Sequencing and functional analysis of styrene catabolism genes from Pseudomonas fluorescens ST. Appl Environ Microbiol 63:2232-9 (1997) PMID:9172343
Lorenzo P et al. Design of catabolic cassettes for styrene biodegradation. Antonie Van Leeuwenhoek 84:17-24 (2003) doi:10.1023/A:1024432929423
